Reaction: H2O + 3-Phenyl-cyano(6-methoxy-2-naphthalenyl)methyl ester-2-oxiraneacetic acid <-> Unknown (SABIO-RK)

Vibrio vulnificus: soluble epoxide hydrolase (EC 3.3.2.10). Source: Anti-bacterial effects of components from Sanguisorba officinalis L. on Vibrio vulnificus and their soluble epoxide hydrolase inhibitory activity (PMID 29790361).
  - H2O + 3-Phenyl-cyano(6-methoxy-2-naphthalenyl)methyl ester-2-oxiraneacetic acid => Unknown; inhibited by 3,4'-Di-O-methylellagic acid
  - H2O + 3-Phenyl-cyano(6-methoxy-2-naphthalenyl)methyl ester-2-oxiraneacetic acid => Unknown; inhibited by 3,4'-Di-O-methylellagic acid; rate law Mixed inhibition; pH 7, 37 °C; concentration(3-Phenyl-cyano(6-methoxy-2-naphthalenyl)methyl ester-2-oxiraneacetic acid) 7.5e-07 to 1e-05 M, Ki(3,4'-Di-O-methylellagic acid) 2.2e-07 ± 0 M, concentration(3,4'-Di-O-methylellagic acid) 1.56e-06 to 1.25e-05 M, concentration(unknown compound) 6.25e-05 mg/ml